Pathway: L-arginine degradation via ADI pathway
Organism: Bacillus thuringiensis (strain Al Hakam)

Class: Amino-acid degradation

Sub-pathway: carbamoyl phosphate from L-arginine
Step 1 of 2: Arginine deiminase, gene arcA (BALH_0362), UniProt A0R969, EC 3.5.3.6
  L-arginine + H2O = L-citrulline + NH4(+) [RHEA:19597]
  Location: Cytoplasm
  Evidence for the pathway: by sequence model
